Organism: Drosophila melanogaster
Source: DroID transcription factor to gene interactions

Targets from REDfly-18-JAN-11 (3):
- caup (caupolican)
- ara (araucan)
- Hand (hand)

Transcription factor: pnr (pannier)
